MNXR129583: beta-lactamase

Reaction: phenoxymethylpenicillin (MNXM159630) + H2O (WATER) = Substituted beta-amino acid (MNXM740674)
Not balanced or not checked.
EC numbers: 3.5.2.6 (beta-lactamase)

The same reaction in each source database:
- SABIO-RK 10279: H2O + Penicillin V = Substituted beta-amino acid
